PHTF2 (Homo sapiens): relations recorded in Comparative Toxicogenomics Database
This database curates links between chemicals and genes. Its gene-to-gene pairs are inferred by rule, often only because both genes are linked to the same chemical, so the cited papers may not show a direct effect.

PHTF2 has its expression controlled by NOG [PMID 27188386].
PHTF2 has its state changed by AQP7 [PMID 11972053, 32406909]; AQP9 [PMID 11972053, 19341753, 32406909]; AS3MT [PMID 28537708, 32406909]; CTSL [PMID 23968587, 32406909]; GSTO1 [PMID 16930657, 32406909]; PNP [PMID 12928150, 19248796, 32406909]; SLCO1B1 [PMID 16479312, 32406909].
PHTF2 is affected by (+)-catechin [PMID 24763279]; (-)-demecolcine [PMID 23649840]; CGP 52608 [PMID 28238834]; FR900359 [PMID 37730182]; Lactic Acid [PMID 30851411]; Resveratrol [PMID 19167446, 23557933]; Vincristine [PMID 23649840]; acetaldehyde [PMID 23416264]; aflatoxin B1 [PMID 27153756, 30157460]; aristolochic acid A [PMID 33212167]; arsenite(3-) [PMID 32406909]; avobenzone [PMID 31016361]; benzo[a]pyrene [PMID 22228805, 27901495, 32234424]; benzo[a]pyrene diol epoxide I [PMID 19150397]; benzoates [PMID 29472718]; bisphenol A [PMID 29458080, 30816183, 31601247, 33670352]; calcitriol [PMID 21592394]; cobalt dichloride [PMID 19376846]; coumestrol [PMID 19167446]; dicrotophos [PMID 28302478]; dorsomorphin [PMID 27188386]; doxorubicin [PMID 29803840]; entinostat [PMID 26272509, 27188386]; fulvestrant [PMID 31601247]; geldanamycin [PMID 26705709].
PHTF2 is affected by methyl methanesulfonate [PMID 23649840]; methylarsonous acid [PMID 23487506]; methylmercury chloride [PMID 28001369]; motexafin gadolinium [PMID 16357179]; panobinostat [PMID 27188386]; paracetamol [PMID 22230336, 33387578]; pentanal [PMID 26079696]; phenylmercury acetate [PMID 26272509, 27188386]; quercetin [PMID 21632981]; testosterone [PMID 21592394, 33359661]; thimerosal [PMID 27188386]; trichostatin A [PMID 24935251]; urethane [PMID 28818685]; valproic acid [PMID 23179753, 24383497, 24935251, 25192806, 26272509, 27188386 and 1 more]; zinc acetate [PMID 16357179].
PHTF2 is in a complex with G3BP1; RORA.